20-O-multi-glycoside ginsenosidase
Rhea reaction RHEA:38339

Enzyme classification: EC 3.2.1.195, 20-O-multi-glycoside ginsenosidase
Equation: (20S)-ginsenoside Rb1 + H2O = (20S)-ginsenoside Rd + D-glucose
Left side:
- (20S)-ginsenoside Rb1 [ginsenoside Rb1]: CHEBI:67989; formula C54H92O23, charge 0; SMILES CC(C)=CCC[C@](C)(O[C@@H]1O[C@H](CO[C@@H]2O[C@H](CO)[C@@H](O)[C@H](O)[C@H]2O)[C@@H](O)[C@H](O)[C@H]1O)[C@H]1CC[C@]2(C)[C@@H]1[C@H](O)C[C@@H]1[C@@]3(C)CC[C@H](O[C@@H]4O[C@H](CO)[C@@H](O)[C@H](O)[C@H]4O[C@@H]4O[C@H](CO)[C@@H](O)[C@H](O)[C@H]4O)C(C)(C)[C@@H]3CC[C@]12C
- H2O [water]: CHEBI:15377; formula H2O, charge 0; SMILES O
Right side:
- (20S)-ginsenoside Rd [ginsenoside Rd]: CHEBI:67988; formula C48H82O18, charge 0; SMILES CC(C)=CCC[C@](C)(O[C@@H]1O[C@H](CO)[C@@H](O)[C@H](O)[C@H]1O)[C@H]1CC[C@]2(C)[C@@H]1[C@H](O)C[C@@H]1[C@@]3(C)CC[C@H](O[C@@H]4O[C@H](CO)[C@@H](O)[C@H](O)[C@H]4O[C@@H]4O[C@H](CO)[C@@H](O)[C@H](O)[C@H]4O)C(C)(C)[C@@H]3CC[C@]12C
- D-glucose [D-glucopyranose]: CHEBI:4167; formula C6H12O6, charge 0; SMILES OC[C@H]1OC(O)[C@H](O)[C@@H](O)[C@@H]1O
Reaction SMILES (left to right): [H][C@]12C[C@@H](O)[C@]3([H])[C@@]([H])([C@](C)(CCC=C(C)C)O[C@@H]4O[C@H](CO[C@@H]5O[C@H](CO)[C@@H](O)[C@H](O)[C@H]5O)[C@@H](O)[C@H](O)[C@H]4O)CC[C@@]3(C)[C@]1(C)CC[C@@]1([H])C(C)(C)[C@@H](O[C@@H]3O[C@H](CO)[C@@H](O)[C@H](O)[C@H]3O[C@@H]3O[C@H](CO)[C@@H](O)[C@H](O)[C@H]3O)CC[C@]21C.[H]O[H]>>[H][C@]12C[C@@H](O)[C@]3([H])[C@@]([H])([C@](C)(CCC=C(C)C)O[C@@H]4O[C@H](CO)[C@@H](O)[C@H](O)[C@H]4O)CC[C@@]3(C)[C@]1(C)CC[C@@]1([H])C(C)(C)[C@@H](O[C@@H]3O[C@H](CO)[C@@H](O)[C@H](O)[C@H]3O[C@@H]3O[C@H](CO)[C@@H](O)[C@H](O)[C@H]3O)CC[C@]21C.OC[C@H]1OC(O)[C@H](O)[C@@H](O)[C@@H]1O
Status: approved, chemically balanced.
Cross-references: MetaCyc RXN-11132
Comment: RHEA:38339 part of RHEA:38335

Literature: PMID:18256474
